neferine
Canis lupus familiaris, Comparative Toxicogenomics Database, MeSH C057222

Effects on cell and tissue processes:
- neferine results in increased positive regulation of cell death, in Madin Darby Canine Kidney Cells (PMID 25451576)
